Kinase: Ulk2 (unc-51 like kinase 2)
Species: Mus musculus
Database: PhosphoSitePlus kinase-substrate dataset
Notation: residue and position, then seven residues on each side, with modifiable residues in lower case

Substrates (1):
- Becn1 (beclin 1, autophagy related): S14 SSSTMQVsFVCQRCS (in vitro)
